Levomenol (cpd06515) in ModelSEED biochemistry

formula C15H26O, charge 0, mass 222.0; SMILES CC(C)=CCCC(C)(O)[C@@H]1CC=C(C)CC1; InChIKey RGZSQWQPBWRIAQ-CABCVRRESA-N

Synonyms: (-)-alpha-Bisabolol; (-)-alpha-bisabolol; alpha-bisabolol

KEGG C09621; MetaCyc CPD-10759

Formed in:
- H2O + Farnesyldiphosphate => PPi + Levomenol (rxn14233, EC 4.2.3.38)
Consumed in:
- Levomenol => Farnesyldiphosphate (rxn11881, EC 4.2.3.-)